Reaction: L-Homocysteine + O-Acetyl-L-serine <-> Acetate + L-Cystathionine (SABIO-RK)

Bacillus subtilis: cystathionine beta-synthase (O-acetyl-L-serine) (EC 2.5.1.134), mccA (O05393). Source: Conversion of methionine to cysteine in Bacillus subtilis and its regulation (PMID 17056751).
  L-Homocysteine + O-Acetyl-L-serine => Acetate + L-Cystathionine; cofactor Pyridoxal phosphate